Reaction: acyl-CoA:sphingosine N-acyltransferase
KEGG reaction R02543

[Equation]
Acyl-CoA + Sphingosyl-phosphocholine <=> CoA + Sphingomyelin

[Compounds]
  CoA (C00010, C21H36N7O16P3S)
  Acyl-CoA (C00040, C22H35N7O17P3SR)
  Sphingomyelin (C00550, C24H49N2O6PR)
  Sphingosyl-phosphocholine (C03640, C23H50N2O5P)

[Substrate-product pairs]
  CoA / Acyl-CoA (RC00004)
  Sphingomyelin / Sphingosyl-phosphocholine (RC00064)

[Pathways]
  Sphingolipid metabolism (map00600)

[Enzymes]
  sphingosine N-acyltransferase (EC 2.3.1.24)
